Organism: Escherichia coli K-12 MG1655
Source: RegulonDB 14.5
Location: 4177358-4178288, forward strand
Promoter sequences: the transcription start is the capital letter

Genes in order:
1. secE (b3981): Sec translocon subunit SecE
2. nusG (b3982): transcription termination/antitermination factor NusG

Transcription units:
- secE, nusG, from promoter secEp, start -181 from secE, sequence gttctgagctaattgccgataacatttgacgcaatgcgcactaaaagggcatcatttgatGccctttttgcacgctttcgt; ends at a mapped terminator. Weak evidence, PMID 2137819.

Operon: secE-nusG
